Organism: Homo sapiens
Source: TRRUST v2
Content: regulatory links found by sentence-based text mining and checked by hand

Activated targets (4):
- FAS (Fas cell surface death receptor): PMID 19710540
- VEGFA (vascular endothelial growth factor A): PMID 14662017, 21302807
- VEGFB (vascular endothelial growth factor B): PMID 14662017
- VIM (vimentin): PMID 22247069

Repressed targets (2):
- CDH1 (cadherin 1): PMID 22247069
- SMYD1 (SET and MYND domain containing 1): PMID 19162039

Transcription factor: HDGF (heparin binding growth factor)
